One subsystem of iCstr1115FB23 (BioModels MODEL2304270002), a genome-scale metabolic model of Corynebacterium striatum: 9 reactions and 7 genes.

- 3-hydroxycinnamic acid + H+ + Nicotinamide adenine dinucleotide - reduced + O2 => 2,3-dihydroxicinnamic acid + H2O + Nicotinamide adenine dinucleotide in the default. 3-hydroxycinnamate hydroxylase (EC 1.14.13.127), encoded by I6I72_RS07430 [I6I72_07430].
- 2,3-dihydroxicinnamic acid + O2 => H+ + 2-hydroxy-6-ketononatrienedioate in the default. 2,3-dihydroxycinnamate 1,2-dioxygenase (EC 1.13.11.16), no gene assigned.
- (3S)-3-Hydroxyadipyl-CoA + Nicotinamide adenine dinucleotide <=> H+ + Nicotinamide adenine dinucleotide - reduced + 3-Oxoadipyl-CoA in the default. 3-hydroxyadipyl-CoA dehydrogenase (NAD+) (EC 1.1.1.157, 1.1.1.35), no gene assigned.
- Coenzyme A + 3-Oxoadipyl-CoA => Acetyl-CoA + Succinyl-CoA in the default. 3-oxoadipyl-CoA thiolase (EC 2.3.1.16, 2.3.1.174), encoded by I6I72_RS07995 [I6I72_07995].
- 4-Hydroxy-2-oxopentanoate => Acetaldehyde + Pyruvate in the default. 4-hydroxy-2-oxopentanoate aldolase (EC 4.1.2.n4, 4.1.3.39), no gene assigned.
- H2O + O2 + Phenethylamine => Hydrogen peroxide + Ammonium + Phenylacetaldehyde in the default. Phenethylamine oxidase (EC 1.4.3.21, 1.4.3.22, 1.4.3.4, 1.4.3.6), encoded by I6I72_RS03555 [I6I72_03555].
- H2O + Nicotinamide adenine dinucleotide + Phenylacetaldehyde <=> 2 H+ + Nicotinamide adenine dinucleotide - reduced + Phenylacetic acid in the default. Aldehyde dehydrogenase (phenylacetaldehyde, NAD) (EC 1.2.1.39, 1.2.1.5), encoded by exaC [I6I72_08920].
- ATP + Coenzyme A + Phenylacetic acid => AMP + Phenylacetyl-CoA + Diphosphate in the default. Phenylacetate-CoA ligase (EC 6.2.1.30), encoded by I6I72_RS08040 [I6I72_08040].
- 2-Oxoglutarate + L-Phenylalanine <=> L-Glutamate + Phenylpyruvate in the default. Phenylalanine transaminase (EC 2.6.1.1, 2.6.1.5, 2.6.1.57, 2.6.1.9), encoded by I6I72_RS08750 [I6I72_08750] or pdxR [I6I72_04260].

Subsystem: Phenylalanine metabolism